Cd200r4
Organism: Mus musculus
Protein name: Cell surface glycoprotein CD200 receptor 4

Ligands in cell-cell communication lists:
Cd200 (OX-2 membrane glycoprotein): listed by CellChatDB v2, ConnectomeDB2025, LIANA mouse consensus, NicheNet v1; CD200 signalling; cell-cell contact; KEGG: mmu04514; predicted; PMID 15187158, 19283782
Igsf10 (Immunoglobulin superfamily member 10): listed by LIANA mouse consensus